pikfyve (ZFIN:ZDB-GENE-030131-9636)
GO-CAM causal activity model. Organism: Danio rerio.

Other statements:
- pikfyve (located in membrane) [direct assay: PMID 18558518]
- pikfyve (located in perinuclear region of cytoplasm) [direct assay: PMID 18558518]